Glycogen biosynthesis in Anaeromyxobacter dehalogenans (strain 2CP-C)

Class: Glycan biosynthesis

Member: Glycogen synthase, gene glgA (Adeh_0135), UniProt Q2IM81, EC 2.4.1.21
  [(1->4)-alpha-D-glucosyl](n) + ADP-alpha-D-glucose = [(1->4)-alpha-D-glucosyl](n+1) + ADP + H(+) [RHEA:18189]
  Evidence for the pathway: by sequence model
Member: Glucose-1-phosphate adenylyltransferase, gene glgC (Adeh_0100), UniProt Q2IM42, EC 2.7.7.27
  alpha-D-glucose 1-phosphate + ATP + H(+) = ADP-alpha-D-glucose + diphosphate [RHEA:12120]
  Function: Involved in the biosynthesis of ADP-glucose, a building block required for the elongation reactions to produce glycogen. Catalyzes the reaction between ATP and alpha-D-glucose 1-phosphate (G1P) to produce pyrophosphate and ADP-Glc.
  Evidence for the pathway: by sequence model
